Organism: Homo sapiens
Type: enzyme
Location: Nucleus; Cytoplasm
General function: Involved in sequence-specific DNA binding transcription factor activity
Specific function: Orphan nuclear receptor. Component of a cascade required for the development of the hypothalamic-pituitary-adrenal-gonadal axis. Acts as a coregulatory protein that inhibits the transcriptional activity of other nuclear receptors through heterodimeric interactions. May also have a role in the development of the embryo and in the maintenance of embryonic stem cell pluripotency
Domains: Hormone_recep (PF00104)

## Associated metabolites
Dexamethasone (PMID 16857744, 17526944)

## Gene Ontology
Component: nucleus; intracellular membrane-bounded organelle; membrane-bounded organelle; organelle
Function: signal transducer activity; nucleic acid binding; dna binding; receptor activity; ligand-dependent nuclear receptor activity; steroid hormone receptor activity; sequence-specific dna binding transcription factor activity; molecular transducer activity; binding
Process: regulation of transcription, dna-dependent; regulation of transcription; regulation of gene expression; regulation of macromolecule metabolic process; regulation of metabolic process; regulation of biological process; biological regulation

## References
PMID 15489334, PMID 7990953, PMID 8675564, PMID 10713076, PMID 12482977, PMID 15589120, PMID 16146703, PMID 16709599, PMID 7990958, PMID 9003500, PMID 9360549, PMID 9063431, PMID 9415399, PMID 9529340, PMID 9486644, PMID 10323730, PMID 10341858, PMID 10675358, PMID 11113848, PMID 10848616, PMID 11748852, PMID 11443184, PMID 11788621, PMID 12629128, PMID 15800903

Protein: Nuclear receptor subfamily 0 group B member 1 (gene NR0B1, UniProt P51843, HMDBP01905); also called DSS-AHC critical region on the X chromosome protein 1, Nuclear receptor DAX-1